MNXR197310: reaction in the MetaNetX namespace

Reaction: (E)-4-oxonon-2-en-1-ol (MNXM1368614) + NADP(+) (MNXM5) = H(+) (MNXM1) + NADPH (MNXM738702) + (E)-4-oxonon-2-enal (MNXM7935)
Mass and charge balanced.

The same reaction in each source database:
- Rhea 58432: (E)-4-oxonon-2-en-1-ol + NADP(+) = (E)-4-oxonon-2-enal + NADPH + H(+)
